Reaction: UDP + 2,6-Dihydroxyanthraquinone beta-D-glucuronide = UDP-alpha-D-glucuronate + anthraflavic acid
Not balanced or not checked.

The same reaction in each source database:
- SABIO-RK: UDPglucuronate + 2,6-Dihydroxyanthraquinone = UDP + 2,6-Dihydroxyanthraquinone beta-D-glucuronide

Names: glucuronosyltransferase
EC numbers: 2.4.1.17 (glucuronosyltransferase)
Source identifiers: SABIO-RK 10645
MetaNetX MNXR129911
